Syt8 (MGI:MGI:1859867)
Organism: Mus musculus
Type: Gene Ontology causal activity model

Other statements:
- Syt8 (located in cytoplasm) [PMID 16386321]
- Syt8 (located in vesicle) [PMID 16386321]